Organism: Bacillus licheniformis (strain ATCC 14580 / DSM 13 / JCM 2505 / CCUG 7422 / NBRC 12200 / NCIMB 9375 / NCTC 10341 / NRRL NRS-1264 / Gibson 46)

Member: Polyisoprenyl-teichoic acid--peptidoglycan teichoic acid transferase TagU, gene tagU (BLi03811), UniProt Q65E87, EC 2.7.8.-
  Location: Cell membrane; Single-pass type II membrane protein
  Function: May catalyze the final step in cell wall teichoic acid biosynthesis, the transfer of the anionic cell wall polymers (APs) from their lipid-linked precursor to the cell wall peptidoglycan (PG).
  Evidence for the pathway: by sequence model

Pathway: Cell wall biogenesis in Bacillus licheniformis (strain ATCC 14580 / DSM 13 / JCM 2505 / CCUG 7422 / NBRC 12200 / NCIMB 9375 / NCTC 10341 / NRRL NRS-1264 / Gibson 46).
